Caption: Our model about the pathophysiology of sporadic TAA, the model of the pathway from the double-face. The major risk factors, hypertension, age, and smoking, induce an increased production of reactive oxygen species (ROS) [–] and an upregulation of local renin-angiotensin system [] and the tissue injury, initially involving ECs and subsequently VSMCs. This determines the release of some damage-related products and proteins (i.e., heart shock proteins (HSPs), high-mobility group box-1, low molecular hyaluronic acid, fibronectin fragments, and others), called danger-associated molecular patterns (DAMPs) []. DAMPs alert innate/inflammatory immune system interacting with TLR4 mediated signaling pathway, able to recognize both pathogens and endogenous ligands [, ]. Originally described as part of the first-line defense against Gram-negative bacteria, the best known member of TLRs, the TLR4, expressed on leukocytes and a large array of tissue and cell types, such as all aortic wall cells (particularly ECs and VSMCs), responds to these signals []. As a consequence, TLR4 activates and triggers an inflammatory response [–]. In turn, this determines a typical phenotypic switching of EC and VSMC cells due to activation of stress and stretch pathways accompanied by their dysfunction and senescence [, ]. In particular, it implies a differential change in their gene expression profile due prevalently of activation of Nuclear Factor-κB (NF-κB) transcription factor and followed by production and release of the so-called arterial-associated senescence secretor phenotype (AASSP) characterized by numerous inflammatory mediators, mitotic and trophic factors, proteoglycans and metalloproteinases (MMP)s, such as MMP-2 and -9, and vasoactive molecules [, –]. In addition, this also induces the reduction of nitric oxide (NO) []. This complex scenario results in modifications of vascular tone and permeability and degradation of components of extracellular matrix (ECM) and elastic fragmentation. VR and MD are, hence, evocated, which can evolve in aneurysm, dissection and rupture of aorta wall [].
Paper: Can the TLR-4-Mediated Signaling Pathway Be “A Key Inflammatory Promoter for Sporadic TAA”?. Giovanni Ruvolo, et al. Mediators Inflamm. 2014;2014:349476. PMC4120489, F4
Pathway figure: Our model about the pathophysiology of sporadic TAA, the model of the pathway from the double-face
